Pathway figure: Methamphetamine-mediated endoplasmic reticulum (ER) stress induces type-1 programmed cell death in astrocytes via ATF6, IRE1A and PERK pathways
Paper: Methamphetamine-mediated endoplasmic reticulum (ER) stress induces type-1 programmed cell death in astrocytes via ATF6, IRE1α and PERK pathways. Ankit Shah, et al. Oncotarget. 2016 Jul 19;7(29):46100-46119. PMC5216784, F10
Text mining of the figure suggests these Homo sapiens genes: ATF6, ATF4, XBP1

Caption: The signaling pathway sought in the present work is ER stress signaling cascade, which is responsible for MA-mediated cell death in astrocytes. The increase in the levels of BiP and CHOP suggest increased ER stress. This results in activation of ATF6, IRE1α and PERK pathways. Activation of ATF6 is signified by increased accumulation of ATF6 in golgi, where it is cleaved. The free cytosolic form of ATF6 then increases the transcription of BiP, CHOP and XBP1 via ER stress-response element (ERSE). Activation of IRE1α leads to activation of NF-κB, which further increases transcription of CHOP and engage various caspases to signal for apoptosis. Similarly, activation of PERK leads to increase in ATF4, which can increased transcription of BiP and CHOP via unfolded protein response element (UPRE). Finally, the convergent effect of these three mechanisms further accumulates CHOP leading to apoptosis via caspase cascades. Thus increase in ER stress due to MA activates the intrinsic caspase cascade via caspase-3 and caspase-9 cleavage. The kappa opioid receptor serves as an anchor for MA, which allows for the downstream activation of various events in the ER stress pathways. Finally, these cascades lead to cell death in astrocytes.
